Disease: Eosinophilic fasciitis
KEGG disease H01693
Also called: Diffuse fasciitis
Category: Musculoskeletal disease

Eosinophilic fasciitis (EF) is a systemic inflammatory disease characterized by symmetrical swelling and skin induration of the arms and/or legs, evolving into a scleroderma-like appearance, accompanied by peripheral blood eosinophilia. The disease is present almost equally in both sexes. The etiology of EF remains uncertain. Hematological, infectious, and autoimmune diseases, as well as intense physical exertion, chemical compounds, drugs, solid neoplasms, and physical factors have been proposed as possible triggers and associated factors. Some researchers have proposed an aberrant immune response as the main pathogenetic mechanism. Some EF patients improve spontaneously without treatment, but in those who do not, glucocorticoids are the mainstay therapy. Methotrexate at low doses is probably the most favored second-line treatment, especially in patients with morphea-like skin lesions.

## Classification
  Human diseases in ICD-11 classification > 04 Diseases of the immune system > Nonorgan specific systemic autoimmune disorders > 4A43  Overlap or undifferentiated nonorgan specific systemic autoimmune disease

## Comment
  See also H01493 Localized Scleroderma.

## Cross-references
  ICD-11: 4A43.4
  MeSH: C562487
  OMIM: 226350

## References
  Pinal-Fernandez I et al. Diagnosis and classification of eosinophilic fasciitis. Autoimmun Rev 13:379-82 (2014) doi:10.1016/j.autrev.2014.01.019
  Oliveira M et al. Eosinophilic fasciitis after parasite infection. Reumatologia 54:38-41 (2016) doi:10.5114/reum.2016.58761
